MNXR176714: RXN-1441.c

Reaction: (E)-(indol-3-yl)acetaldehyde oxime (MNXM1364301) + O2 (MNXM735438) + L-cysteine (MNXM738068) + 2 NADPH (MNXM738702) = 2 NADP(+) (MNXM5) + S-(Indolylmethylthiohydroximoyl)-L-cysteine (MNXM735008) + 2 H2O (WATER)
Not balanced or not checked.
Compounds:
- (E)-(indol-3-yl)acetaldehyde oxime (MNXM1364301; chebi:17545), C10H10N2O, charge 0, SMILES O/N=C/CC1=CNC2=C1C=CC=C2
- O2 (MNXM735438; chebi:15379), O2, charge 0, SMILES O=O
- L-cysteine (MNXM738068; chebi:35235), C3H7NO2S, charge 0, SMILES [NH3+][C@@H](CS)C(=O)[O-]
- NADPH (MNXM738702; chebi:57783), C21H26N7O17P3, charge -4, SMILES NC(=O)C1=CN([C@@H]2O[C@H](COP(=O)([O-])OP(=O)([O-])OC[C@H]3O[C@@H](N4C=NC5=C4N=CN=C5N)[C@H](OP(=O)([O-])[O-])[C@@H]3O)[C@@H](O)[C@H]2O)C=CC1
- NADP(+) (MNXM5; chebi:58349), C21H25N7O17P3, charge -3, SMILES NC(=O)C1=CC=C[N+]([C@@H]2O[C@H](COP(=O)([O-])OP(=O)([O-])OC[C@H]3O[C@@H](N4C=NC5=C4N=CN=C5N)[C@H](OP(=O)([O-])[O-])[C@@H]3O)[C@@H](O)[C@H]2O)=C1
- S-(Indolylmethylthiohydroximoyl)-L-cysteine (MNXM735008; chebi:80546), C13H15N3O3S, charge 0, SMILES N[C@@H](CS/C(CC1=CNC2=C1C=CC=C2)=N\O)C(=O)O
- H2O (WATER; mnx:WATER), H2O, charge 0, SMILES [H]O[H]

The same reaction in each source database:
- ModelSEED rxn23704 (RXN-1441.c): 2 NADPH + O2 + L-Cysteine + 3-Indoleacetaldoxime = 2 H2O + 2 NADP + S-(Indolylmethylthiohydroximoyl)-L-cysteine
